Schematic diagram shows the proposed signalling pathway linking lncRNA TUG1 to cardiac hypertrophy
LncRNA TUG1 alleviates cardiac hypertrophy by targeting miR‐34a/DKK1/Wnt‐β‐catenin signalling. Qingxia Fang, et al. J Cell Mol Med. 2020 Mar;24(6):3678-3691. PMC7131932, F6

Schematic diagram shows the proposed signalling pathway linking lncRNA TUG1 to cardiac hypertrophy. Hypertrophic stimulation induces the up‐regulation of TUG1 and miR‐34a. Up‐regulation of miR‐34a targets DKK1 to block the inhibitory effects of DKK1 on Wnt/β‐catenin signalling, inducing cardiac hypertrophy. Up‐regulation of TUG1 enhances its ceRNA action on miR‐34a to alleviate the target regulation of miR‐34a on DKK1 and increase the expression of DKK1, thereby suppressing the activation of Wnt/β‐catenin signalling and relieving cardiac hypertrophy
